HSPB3 (heat shock 27kDa protein 3)
Signalling relations curated in SPIKE. Organism: Homo sapiens.

Interacts with: LRIF1 (Y2H) [PMID 16169070]; RIF1 (Y2H) [PMID 17145710]; OLFML3 (IP) [PMID 16169070]; ECI2 (Y2H) [PMID 16169070]; NSMF (IP) [PMID 16169070, 16713569]; ZZEF1 (IP) [PMID 16169070]; MED31 (IP) [PMID 16169070]; PRP4K (IP) [PMID 16169070]; HSPB8 (Y2H) [PMID 16225851, 17145710]; MRPL38 (IP) [PMID 16169070]; UNC119 (IP) [PMID 16169070]; SETDB1 (IP) [PMID 16169070]; RAMP3 (IP) [PMID 16169070]; BBOX1 (IP) [PMID 16169070]; NEFL (Y2H) [PMID 16169070, 17145710]; MED8 (IP) [PMID 16169070]; LSM14B (Y2H) [PMID 16169070, 17145710]; ANP32A (IP) [PMID 16169070, 16713569]